Gluconeogenesis in Mus musculus (Mouse)

Class: Carbohydrate biosynthesis

Member: Fructose-bisphosphate aldolase B, gene Aldob, UniProt Q91Y97, EC 4.1.2.13
  beta-D-fructose 1,6-bisphosphate <=> D-glyceraldehyde 3-phosphate + dihydroxyacetone phosphate [RHEA:14729] PMID:25637246
  beta-D-fructose 1-phosphate <=> D-glyceraldehyde + dihydroxyacetone phosphate [RHEA:30851] PMID:25637246
  Location: Cytoplasm, cytosol. Cytoplasm, cytoskeleton, microtubule organizing center, centrosome, centriolar satellite
  Function: Catalyzes the aldol cleavage of fructose 1,6-biphosphate to form two triosephosphates dihydroxyacetone phosphate and D-glyceraldehyde 3-phosphate in glycolysis as well as the reverse stereospecific aldol addition reaction in gluconeogenesis. In fructolysis, metabolizes fructose 1-phosphate derived from the phosphorylation of dietary fructose by fructokinase into dihydroxyacetone phosphate and D-glyceraldehyde (PubMed:25637246). Acts as an adapter independently of its enzymatic activity, exerts a tumor suppressor role by stabilizing the ternary complex with G6PD and TP53 to inhibit G6PD activity and keep oxidative pentose phosphate metabolism in check (PubMed:35122041).
  Evidence for the pathway: curator inference (PMID:25637246)
Member: Fructose-1,6-bisphosphatase 1, gene Fbp1, UniProt Q9QXD6, EC 3.1.3.11
  beta-D-fructose 1,6-bisphosphate + H2O = beta-D-fructose 6-phosphate + phosphate [RHEA:11064]
  Cofactors: Mg(2+)
  Regulation: Subject to complex allosteric regulation. The enzyme can assume an active R-state, or an inactive T-state. Intermediate conformations may exist. AMP acts as an allosteric inhibitor. AMP binding affects the turnover of bound substrate and not the affinity for substrate. Fructose 2,6-bisphosphate acts as a competitive inhibitor. Fructose 2,6-bisphosphate and AMP have synergistic effects (By similarity).
  Function: Catalyzes the hydrolysis of fructose 1,6-bisphosphate to fructose 6-phosphate in the presence of divalent cations, acting as a rate-limiting enzyme in gluconeogenesis. Plays a role in regulating glucose sensing and insulin secretion of pancreatic beta-cells. Appears to modulate glycerol gluconeogenesis in liver. Important regulator of appetite and adiposity; increased expression of the protein in liver after nutrient excess increases circulating satiety hormones and reduces appetite-stimulating neuropeptides and thus seems to provide a feedback mechanism to limit weight gain.
Member: Fructose-1,6-bisphosphatase isozyme 2, gene Fbp2, UniProt P70695, EC 3.1.3.11
  beta-D-fructose 1,6-bisphosphate + H2O = beta-D-fructose 6-phosphate + phosphate [RHEA:11064]
  Cofactors: Mg(2+)
  Regulation: Subject to complex allosteric regulation. The enzyme can assume an active R-state, or an inactive T-state. Intermediate conformations may exist. AMP acts as an allosteric inhibitor. Fructose 2,6-bisphosphate acts as a competitive inhibitor. Strongly inhibited by Ca(2+) (By similarity).
  Location: Cell junction. Cytoplasm. Nucleus. Cytoplasm, myofibril, sarcomere, Z line
  Function: Catalyzes the hydrolysis of fructose 1,6-bisphosphate to fructose 6-phosphate in the presence of divalent cations and probably participates in glycogen synthesis from carbohydrate precursors, such as lactate.
Member: Glucose-6-phosphatase catalytic subunit 1, gene G6pc1, UniProt P35576, EC 3.1.3.9
  D-glucose 6-phosphate + H2O = D-glucose + phosphate [RHEA:16689] PMID:8407995
  Location: Endoplasmic reticulum membrane; Multi-pass membrane protein
  Evidence for the pathway: curator inference (PMID:8407995)
Member: Glucose-6-phosphatase 2, gene G6pc2, UniProt Q9Z186, EC 3.1.3.9
  D-glucose 6-phosphate + H2O = D-glucose + phosphate [RHEA:16689] PMID:14722102
  Location: Endoplasmic reticulum membrane; Multi-pass membrane protein
Member: Glucose-6-phosphatase 3, gene G6pc3, UniProt Q6NSQ9, EC 3.1.3.9
  D-glucose 6-phosphate + H2O => D-glucose + phosphate [RHEA:16689] PMID:15661744
  Regulation: Inhibited by vanadate.
  Location: Endoplasmic reticulum membrane; Multi-pass membrane protein
Member: Pyruvate carboxylase, mitochondrial, gene Pc, UniProt Q05920, EC 6.4.1.1
  hydrogencarbonate + pyruvate + ATP => oxaloacetate + ADP + phosphate + H(+) [RHEA:20844] PMID:23438705
  Cofactors: biotin, Mn(2+)
  Location: Mitochondrion matrix
  Evidence for the pathway: by similarity
Member: Phosphoenolpyruvate carboxykinase, cytosolic [GTP], gene Pck1, UniProt Q9Z2V4, EC 4.1.1.32, 2.7.11.-
  oxaloacetate + GTP <=> phosphoenolpyruvate + GDP + CO2 [RHEA:10388] PMID:11792850, PMID:29230018, PMID:30193097
  L-seryl-[protein] + GTP => O-phospho-L-seryl-[protein] + GDP + H(+) [RHEA:64020]
  Cofactors: Mn(2+)
  Regulation: Phosphoenolpyruvate carboxykinase activity is regulated by acetylation and glucose levels (PubMed:30193097). The anaplerotic conversion of phosphoenolpyruvate to oxaloacetate is improved by PCK1 acetylation on Lys-91 (K91ac), Lys-473 (K473ac) and Lys-521 (K521ac) (By similarity). High glucose concentrations favor PCK1 anaplerotic activity by triggering acetylation on Lys-91 (K91ac). At low glucose levels, SIRT1-mediated deacetylation of Lys-91 promotes the cataplerotic conversion of oxaloacetate to phosphoenolpyruvate (By similarity). Phosphorylation at Ser-90 reduces the binding affinity to oxaloacetate and converts the enzyme into an atypical protein kinase using GTP as donor (By similarity).
  Location: Cytoplasm, cytosol. Endoplasmic reticulum
  Evidence for the pathway: experimental (PMID:30193097)
Member: Phosphoenolpyruvate carboxykinase [GTP], mitochondrial, gene Pck2, UniProt Q8BH04, EC 4.1.1.32, 2.7.11.-
  oxaloacetate + GTP => phosphoenolpyruvate + GDP + CO2 [RHEA:10388] PMID:41850288
  L-threonyl-[protein] + ATP => O-phospho-L-threonyl-[protein] + ADP + H(+) [RHEA:46608]
  Cofactors: Mn(2+)
  Location: Mitochondrion
  Function: Mitochondrial phosphoenolpyruvate carboxykinase that catalyzes the conversion of oxaloacetate (OAA) to phosphoenolpyruvate (PEP), the rate-limiting step in the metabolic pathway that produces glucose from lactate and other precursors derived from the citric acid cycle (By similarity). Can play an active role in glyceroneogenesis and gluconeogenesis (PubMed:33147485). In lipogenic cells such as adipocytes, it generates PEP via the mitochondrial pyruvate-to-PEP bypass, driving the PEP flux required for cytosolic glycerol 3-phosphate and triglyceride synthesis (PubMed:41850288). Also acts as a serine/threonine-protein kinase: phosphorylates and activates ACSL4, thereby promoting ferroptosis (By similarity).
  Evidence for the pathway: curator inference (PMID:33147485)
Member: L-serine dehydratase/L-threonine deaminase, gene Sds, UniProt Q8VBT2, EC 4.3.1.17, 4.3.1.19
  L-serine = pyruvate + NH4(+) [RHEA:19169]
  L-threonine = 2-oxobutanoate + NH4(+) [RHEA:22108]
  Cofactors: pyridoxal 5'-phosphate
  Location: Cytoplasm
  Function: Catalyzes the pyridoxal-phosphate-dependent dehydrative deamination of L-threonine and L-serine to ammonia and alpha-ketobutyrate and pyruvate, respectively.
Member: Triosephosphate isomerase, gene Tpi1, UniProt P17751, EC 5.3.1.1, 4.2.3.3
  D-glyceraldehyde 3-phosphate <=> dihydroxyacetone phosphate [RHEA:18585]
  dihydroxyacetone phosphate = methylglyoxal + phosphate [RHEA:17937]
  Location: Cytoplasm
  Evidence for the pathway: by sequence model
